Automatic matches of the figure's words to Homo sapiens gene names (unchecked): TSG101, CD9, CD63, CD81
Automatic matches of the figure's words to Mus musculus gene names (unchecked): Tsg101, Cd9, Cd63, Cd81

Caption: Biogenesis, secretion, composition, and application of exosomes as liquid biopsy. Exosomes, originating from the endosomal pathway via the formation of late endosomes or multivesicular bodies, enclose a variable spectrum of molecules characterized by parent cells, including nucleic acids (DNA, mRNA, miRNA, lncRNA, circRNA, etc.), proteins, and lipids, which shows great promise in clinical applications in cancer, pregnancy disorders, cardiovascular diseases and organ transplantation
Paper: Application of exosomes as liquid biopsy in clinical diagnosis. Biting Zhou, et al. Signal Transduct Target Ther. 2020;5:144. PMC7400738, F2
Pathway figure: Biogenesis, secretion, composition, and application of exosomes as liquid biopsy
